Transcription factor: ZBTB44 (zinc finger and BTB domain containing 44)
Species: Homo sapiens
Database: HTRIdb
Content: experimentally verified transcription factor binding to human genes, grouped by technique and paper

Chromatin Immunoprecipitation, PMID 19340300 (1):
- CDKN2A (cyclin dependent kinase inhibitor 2A)
